Reactions and enzymes of one metabolic pathway
1. CTP + phytol = CDP + phytyl phosphate
   enzyme: phytol kinase (EC 2.7.1.182) [Arabidopsis thaliana VTE5]
   note: natural substrates
   ids: MetaCyc RXN-7683; BRENDA BR50968
2. phytyl monophosphate + nucleoside triphosphate = phytyl diphosphate + nucleoside diphosphate
   enzyme:  (EC 2.7.4)
   note: natural substrates, nucleotide
   ids: MetaCyc RXN-7763
Gene names in square brackets are Swiss-Prot proteins with that EC number.

Pathway: phytol salvage pathway (MetaCyc pathway; reactions matched in BKMS-react)